MNXR186124: reaction in the MetaNetX namespace

Reaction: Diphyllin + Flavin + H2O = Reduced flavin + O2 + Justicidin B
Not balanced or not checked.

The same reaction in each source database:
- ModelSEED rxn45124: O2 + Justicidin B + Reduced flavin = H2O + H+ + Diphyllin + Flavin
